A drug

[Properties]
* Formula: C38H49N3O5
* Exact mass: 627.3672
* Mol weight: 627.8128

[Efficacy]
* Ultraviolet screen (UVA absorber)

The drug described above: Bemotrizinol (USAN/INN)
KEGG drug D03227
Also called: Tinosorb S (TN)

[Comment]
* intended for use as a topicl sunscreen

[Cross-references]
* CAS: 187393-00-6
* PubChem: 17397380
* LigandBox: D03227
